UDP-glucose + Indoxyl <=> UDP + Indican
KEGG reaction R06048

Equation:
UDP-glucose + Indoxyl <=> UDP + Indican

Compounds:
UDP (C00015, C9H14N2O12P2)
UDP-glucose (C00029, C15H24N2O17P2)
Indoxyl (C05658, C8H7NO)
Indican (C08481, C14H17NO6)

Substrate-product pairs:
UDP / UDP-glucose (RC00005)
Indoxyl / Indican (RC00171)

Enzymes:
indoxyl-UDPG glucosyltransferase (EC 2.4.1.220)

Cross-references:
RHEA: 12007
